Thiamine diphosphate biosynthesis in Candida albicans (strain WO-1) (Yeast)

Class: Cofactor biosynthesis

Member: 4-amino-5-hydroxymethyl-2-methylpyrimidine phosphate synthase, gene THI5, UniProt C4YMW2, EC 2.-.-.-
  N(6)-(pyridoxal phosphate)-L-lysyl-[4-amino-5-hydroxymethyl-2-methylpyrimidine phosphate synthase] + L-histidyl-[4-amino-5-hydroxymethyl-2-methylpyrimidine phosphate synthase] + 2 Fe(3+) + 4 H2O => L-lysyl-[4-amino-5-hydroxymethyl-2-methylpyrimidine phosphate synthase] + (2S)-2-amino-5-hydroxy-4-oxopentanoyl-[4-amino-5-hydroxymethyl-2-methylpyrimidine phosphate synthase] + 4-amino-2-methyl-5-(phosphooxymethyl)pyrimidine + 3-oxopropanoate + 2 Fe(2+) + 2 H(+) [RHEA:65756] PMID:22568620
  Cofactors: Fe(3+)
  Function: Responsible for the formation of the pyrimidine heterocycle in the thiamine biosynthesis pathway. Catalyzes the formation of hydroxymethylpyrimidine phosphate (HMP-P) from histidine and pyridoxal phosphate (PLP). The protein uses PLP and the active site histidine to form HMP-P, generating an inactive enzyme. The enzyme can only undergo a single turnover, which suggests it is a suicide enzyme.
  Evidence for the pathway: curator inference (PMID:22568620)
